eomesodermin protein
KEGG ortholog K10173
Symbol: EOMES, TBR2

Functional classification:
- KEGG Orthology (KO) > Brite Hierarchies > Protein families: genetic information processing > Transcription factors
- Transcription factors > Eukaryotic type > Other transcription factors > T-box

Genes in model organisms:
- Homo sapiens (human): EOMES
- Mus musculus (house mouse): Eomes
- Rattus norvegicus (rat): Eomes
- Danio rerio (zebrafish): eomesa

References:
- Sessa A et al. Tbr2 directs conversion of radial glia into basal precursors and guides neuronal amplification by indirect neurogenesis in the developing neocortex. Neuron 60:56-69 (2008) doi:10.1016/j.neuron.2008.09.028
